Malate dehydrogenase, mitochondrial (Malate dehydrogenase, cytoplasmic, MDH2, UniProt P22133)

Organism: Saccharomyces cerevisiae S288C
EC: 1.1.1.37
Copies in the complex: 2

Function:
The isoenzyme MDH2 may function primarily in the glyoxylate cycle.

Reactions catalysed:
NADH + Hydrogen Ion + Oxalacetic acid <= L-Malic acid + NAD